Organism: Burkholderia xenovorans LB400
Source: RegPrecise 3
Regulator type: Transcription factor
Size: 2 genes in 2 operons
Method: comparative genomics reconstruction; positions are relative to the first gene's start codon

Regulated operons:
- PF00583. Site: GCTGGATCTAT-(13)-GGTGGATCTTT-(2)-AACATACCACG at -104 (score 11.4). Genes: PF00583 (Bxe_B0245): GCN5-related N-acetyltransferase.
- PF00583. Site: TGTGGCTCCAG-(13)-GGTGGAGCTAA-(2)-ATGGCGCGACA at -98 (score 9). Genes: PF00583 (Bxe_B0193): GCN5-related N-acetyltransferase.

Regulon: PdxW regulon
Biological process: Pyridoxine/pyridoxal homeostasis
Effector: Pyridoxal-5-phosphate
Regulator family: GntR/MocR
Regulator locus tag: Bxe_B0246
Regulog: PdxW - Burkholderia
